MNXR185344: biflaviolin synthase

Reaction: 2 Flaviolin (MNXM1372541) + H(+) (MNXM1) + 2 Reduced-ferredoxins (MNXM681091) + O2 (MNXM735438) = 3,3'-biflaviolin (MNXM4979) + 2 Oxidized-ferredoxins (MNXM588581) + 2 H2O (WATER)
Mass and charge balanced.
Compounds:
- Flaviolin (MNXM1372541; seedM:cpd17995), C10H5O5, charge -1, SMILES O=C1[CH-]C(=O)C2=C(O)C=C(O)C=C2C1=O
- H(+) (MNXM1; mnx:PROTON), H, charge 1, SMILES [H+]
- Reduced-ferredoxins (MNXM681091; seedM:cpd28082), Fe2S2*8, charge 5, SMILES [*][*][Fe+2]1([*][*])S[Fe+3]([*][*])([*][*])S1
- O2 (MNXM735438; chebi:15379), O2, charge 0, SMILES O=O
- 3,3'-biflaviolin (MNXM4979; chebi:77877), C20H7O10, charge -3, SMILES O=C1C2=CC(O)=CC(O)=C2C(=O)C(C2=C([O-])C(=O)C3=C(C2=O)C(O)=CC([O-])=C3)=C1[O-]
- Oxidized-ferredoxins (MNXM588581; seedM:cpd27757), Fe2S2*8, charge 6, SMILES [*][*][Fe+3]1([*][*])S[Fe+3]([*][*])([*][*])S1
- H2O (WATER; mnx:WATER), H2O, charge 0, SMILES [H]O[H]
EC numbers: 1.14.19.69 (biflaviolin synthase)

The same reaction in each source database:
- ModelSEED rxn43741: O2 + 2 H+ + 2 Flaviolin + 2 Reduced-ferredoxins = 2 H2O + 3,3'-Biflaviolin + 2 Oxidized-ferredoxins
